Enteric nervous system development enabled by hand2, jag1a and unc5cb Drer
Organism: Danio rerio
Type: Gene Ontology causal activity model

Activities:
1. activity of hand2 [PMID 40184909]
   is causally upstream of or within enteric nervous system development [PMID 40184909]
2. activity of jag1a [PMID 40184909]
   is causally upstream of or within enteric nervous system development [PMID 40184909]
3. activity of unc5cb [PMID 40184909]
   is causally upstream of or within enteric nervous system development [PMID 40184909]

Gene products: hand2, jag1a, unc5cb